Organism: Homo sapiens

Regulation collected from pathway and interaction resources:
1. Binding partners, no direction known: SCRIB [HINT, IntAct; PMID 24550280, 30126976]; SCRIB [HINT, IntAct; PMID 24550280, 30126976]

Intercellular roles and location: cell surface, transmembrane

Target: SLC15A5
Identifier: A6NIM6
Protein name: Solute carrier family 15 member 5